Pathway: D-alanine degradation
Organism: Brucella suis (strain ATCC 23445 / NCTC 10510)

Class: Amino-acid degradation

Sub-pathway: NH(3) and pyruvate from D-alanine
Step 1 of 1: D-amino acid dehydrogenase, gene dadA (BSUIS_B0916), UniProt A9WVT6, EC 1.4.99.-
  a D-alpha-amino acid + A + H2O = a 2-oxocarboxylate + AH2 + NH4(+) [RHEA:18125]
  Cofactors: FAD
  Function: Oxidative deamination of D-amino acids.
